Increased all-trans retinoic acid concentration
Key event 1888, AOP-Wiki

Level of organisation: Tissue
Upstream events: Inhibition of CYP26B1 activity
Downstream events: Increased premature meiotic initiation in fetal male germ cells; Increased, Retinoic Acid Receptor Activation
Taxa (evidence): Vertebrates, mammals (high)
Life stages: Fetal (moderate)
Sex: Male (high), Female (high)

Part of:
- Inhibition of CYP26B1 activity in fetal testis leading to reduced fertility (AOP 400, as key event)

How it works:
Retinoic acid (RA) function and metabolism
RA and retinoid signaling is central for numerous physiological processes, and has important roles within reproduction, vision, development and the immune system (O'Byrne & Blaner, 2013). As an important morphogen, the levels of RA is tightly controlled within tissues both spatially and temporally. Both insufficient and excess RA has proven to cause severe adverse effects (Kedishvili, 2013).
RA homeostasis is maintained by tissue-specific enzymes controlling a 2-step biosynthesis pathway: the precursor retinol is converted into retinaldehyde via retinol dehydrogenases (RDHs). Retinaldehyde dehydrogenases (RALDHs) then irreversibly oxidize retinaldehyde into biologically active RA (reviewed by (Shannon et al, 2017)). RA is removed via degradation to polar inactive metabolites by cytochrome P450 (CYP) family hydroxylases; chiefly CYP26A1, B1 and C1 (Topletz et al, 2015).
RA signals through the nuclear Retinoic Acid Receptors (RARs) and Retinoid X Receptors (RXRs) thereby regulating transcription of target genes (Cunningham & Duester, 2015).
Ectopic RA as Key Event
Inhibition or disruption of any of the enzymes in the RA degradation pathway, including the Cyp26 family, lead to increased concentrations of biologically active RA in target cells.
Equally, application of RA for medical treatments, including for acute promyelocytic leukemia and cystic acne, lead to increased concentrations of biologically active RA in target cells.

How it is measured or detected:
In vitro
Indirect measurement of activity and potency of RXRs and RARs is possible via luciferase assays in cell lines, for example (Chassot et al, 2020; Jurutka & Wagner, 2019).
In vivo
Direct measurements of atRA in serum (humans, animals) can be performed by various chromatographic methods (Gundersen et al, 2007), for instance by high performance liquid chromatography (HPLC) (De Leenheer et al, 1982) or liquid chromatography-tandem mass spectrometry (LC-MS) (Morgenstern et al, 2021).
Indirect measurements in animal models can be performed with various reporter assays with RAR-RXR-RARE or RXR-RXR-RARE promoter elements driving expression of reporter proteins. These reporter assays can detect the presence of ATRA in tissues in a semi-quantitative manner. Examples include reporter mouse lines (Carlsen et al, 2021; Rossant et al, 1991; Solomin et al, 1998).

Taxonomic applicability:
The retinoid signaling pathway is highly evolutionary conserved between vertebrates. This KE is applicable for both mammalian sexes, across developmental stages into adulthood, in numerous cells and tissues and across taxa.

References:
Bowles J, Knight D, Smith C, Wilhelm D, Richman J, Mamiya S, Yashiro K, Chawengsaksophak K, Wilson MJ, Rossant J, Hamada H, Koopman P (2006) Retinoid signaling determines germ cell fate in mice. Science 312: 596-600
Carlsen H, Ebihara K, Kuwata NH, Kuwata K, Aydemir G, Rühl R, Blomhoff R (2021) A transgenic reporter mouse model for in vivo assessment of retinoic acid receptor transcriptional activation International Journal for Vitamin and Nutrition Research In Press
Chassot AA, Le Rolle M, Jolivet G, Stevant I, Guigonis JM, Da Silva F, Nef S, Pailhoux E, Schedl A, Ghyselinck NB, Chaboissier MC (2020) Retinoic acid synthesis by ALDH1A proteins is dispensable for meiosis initiation in the mouse fetal ovary. Sci Adv 6: eaaz1261
Cunningham TJ, Duester G (2015) Mechanisms of retinoic acid signalling and its roles in organ and limb development Nat Rev Mol Cell Biol 16: 110-123
De Leenheer AP, Lambert WE, Claeys I (1982) All-trans-retinoic acid: measurement of reference values in human serum by high performance liquid chromatography. J Lipid Res 23: 1362-1367
Esteban J, Serrano-Maciá M, Sánchez-Pérez i, Alonso-Magdalena P, Pellín MC, García-Arévalo M, Nadal A, Barril J (2019) In utero exposure to bisphenol-A disrupts key elements of retinoid system in male mice offspring. Food Chem Toxicol 126: 142-151
Gundersen TE, Bastani NE, Blomhoff R (2007) Quantitative high-throughput determination of endogenous retinoids in human plasma using triple-stage liquid chromatography/tandem mass spectrometry. Rapid Commun Mass Spectrom 21: 1176-1186
Jurutka PW, Wagner CE (2019) Methods to Assess Activity and Potency of Rexinoids Using Rapid Luciferase-Based Assays: A Case Study with NEt-TMN. Methods Mol Biol 2019
Kedishvili NY (2013) Enzymology of retinoic acid biosynthesis and degradation. J Lipid Res 54: 1744-1760
Morgenstern J, Fleming T, Kliemank E, Brune M, Nawroth P, Fischer A (2021) Quantification of All-Trans Retinoic Acid by Liquid Chromatography-Tandem Mass Spectrometry and Association with Lipid Profile in Patients with Type 2 Diabetes. Metabolites 11: 60
O'Byrne S, Blaner WS (2013) Retinol and retinyl esters: biochemistry and physiology. J Lipid Res 54: 1731-1743
Rossant J, Zirngibl R, Cado D, Shago M, Giguère V (1991) Expression of a retinoic acid response element-hsplacZ transgene defines specific domains of transcriptional activity during mouse embryogenesis. Genes Dev 5: 1333-1344
Shannon SR, Moise AR, Trainor PA (2017) New insights and changing paradigms in the regulation of vitamin A metabolism in development. Wiley Interdiscip Rev Dev Biol 6: 10.1002/wdev.1264
Solomin L, Johansson CB, Zetterström RH, Bissonnette RP, Heyman RA, Olson L, Lendahl U, Frisén J, Perlmann T (1998) Retinoid-X receptor signalling in the developing spinal cord. Nature 395: 398-402
Stevison F, Hogarth CA, Tripathy S, Kent T, Isoherranen N (2017) Inhibition of the all-trans Retinoic Acid ( at RA) Hydroxylases CYP26A1 and CYP26B1 Results in Dynamic, Tissue-Specific Changes in Endogenous at RA Signaling. Drug Metab Dispos 45
Stoppie P, Borgers M, Borghgraef P, Dillen L, Goossens J, Sanz G, Szel G, Van Hove C, Van Nyen G, Nobels G, Vanden Bossche H, Venet M, Willemsens G, Van Wauwe J (2000) R115866 inhibits all-trans-retinoic acid metabolism and exerts retinoidal effects in rodents. J Pharmacol Exp Ther 293: 304-312
Topletz AR, Tripathy S, Foti RS, Shimshoni JA, Nelson WL, Isoherranen N (2015) Induction of CYP26A1 by metabolites of retinoic acid: evidence that CYP26A1 is an important enzyme in the elimination of active retinoids. Mol Pharmacol 87: 430-441